Organism: Homo sapiens

Steps, following the curated links (steps without a link are placed after those that make their inputs):

1. XIAP binds CASP7
Equation: Caspase-7 + 2 XIAP → XIAP:Caspase-7
Compartment: cytosol
Inhibited by: SMAC dimer
The inhibitor‑of‑apoptosis (IAP) family of proteins such as X‑linked IAP (XIAP) suppress cell death by inhibiting the catalytic activity of caspases (Deveraux QL et al. 1997; Paulsen M et al. 2008). XIAP consists of three bacculoviral inhibitory repeat (BIR) domains and a C‑terminal ring finger. Biochemical and structural analyses revealed that the linker connecting BIR1 to BIR2 inhibits executioner caspase‑3 and ‑7 by positioning itself at the active site (Sun C et al. 1999; Riedl SJ et al. 2001; Huang Y et al. 2001; Chai J et al. 2001). Formation of a complex between caspase‑3 or caspase‑7 and the XIAP BIR2‑linker region appears to be driven by interactions between XIAP's Leu141 and Val146 and a hydrophobic site present on both caspases. This hydrophobic site is not found in caspase‑8 or caspase‑9, perhaps explaining the binding specificity of XIAP (Riedl SJ et al. 2001). BIR2 domain of XIAP may also contribute to inhibition of executioner caspases by interacting with additional sites on the enzymes (Scott FL et al. 2005; Abhari BA & Davoodi J 2008).
Where:
  Caspase-7 = complex of 2 caspase-7 heterodimer
  caspase-7 heterodimer = complex of CASP7(24-198), CASP7(207-303)
  XIAP:Caspase-7 = complex of Caspase-7, 2 XIAP
  SMAC dimer = complex of 2 DIABLO
PMID: 11257230, 11257231, 18521960, 15650747
Follows, from another pathway: Cleavage of Procaspase-7 by the apoptosome

2. XIAP binds CASP3
Equation: Caspase-3 + 2 XIAP → XIAP:CASP3
Compartment: cytosol
Inhibited by: DIABLO:XIAP:Caspase-3 (active unit: DIABLO)
X‑linked inhibitor of apoptosis protein (XIAP) suppresses cell death by inhibiting the catalytic activity of caspases (Deveraux QL et al. 1997; Paulsen M et al. 2008). XIAP consists of three bacculoviral inhibitory repeat (BIR) domains and a C‑terminal ring finger. Biochemical and structural analyses revealed that the linker connecting BIR1 to BIR2 inhibits executioner caspase‑3 and ‑7 by positioning itself at the active site (Sun C et al. 1999; Riedl SJ et al. 2001; Huang Y et al. 2001; Chai J et al. 2001). Formation of a complex between caspase‑3 or caspase‑7 and the XIAP BIR2‑linker region appears to be driven by interactions between XIAP's Leu141 and Val146 and a hydrophobic site present on both caspases. This hydrophobic site is not found in caspase‑8 or caspase‑9, perhaps explaining the binding specificity of XIAP (Riedl SJ et al. 2001). BIR2 domain of XIAP may also contribute to inhibition of executioner caspases by interacting with additional sites on the enzymes (Scott FL et al. 2005; Abhari BA & Davoodi J 2008).
Where:
  Caspase-3 = complex of 2 Caspase-3 heterodimer
  Caspase-3 heterodimer = complex of CASP3(29-175), CASP3(176-277)
  XIAP:CASP3 = complex of Caspase-3, 2 XIAP
  DIABLO:XIAP:Caspase-3 = complex of XIAP:CASP3, SMAC dimer
PMID: 11257231, 15650747, 11230124
Follows, from another pathway: Cleavage of Procaspase-3 by the apoptosome

3. SEPT4 binds XIAP
Equation: SEPT4 dimer + XIAP → SEPT4 dimer:XIAP
Compartment: cytosol
SEPT4 (known also as ARTS, an apoptosis-related protein in the TGF-beta signaling pathway) is a pro-apoptotic mitochondrial protein (Gottfried Y et al. 2004). SEPT4 is an unique member of the septin family which functions as a tumor suppressor. SEPT4 promotes apoptosis through binding and antagonizing inhibitor of apoptosis (IAP) proteins and specifically X linked IAP (XIAP) (Gottfried Y et al. 2004). NMR and fluorescence spectroscopy showed that the C-terminal domain (CTD) of SEPT4 directly binds BIR3 domain of XIAP. The BIR3 interacting region in SEPT4 CTD was mapped to SEPT4 residues 266 - 274, which are the nine C-terminal residues in the protein (Bornstein B et al. 2011; Reingewertz TH et al. 2011).
Where:
  SEPT4 dimer = complex of 2 ARTS (SEPTIN4)
  SEPT4 dimer:XIAP = complex of 2 ARTS (SEPTIN4), XIAP
PMID: 21949740, 15029247, 21695558
Follows, from another pathway: Release of SEPT4 from mitochondria

Genes (sub-pathways included) (8): APAF1, CASP3, CASP7, CASP9, CYCS, DIABLO, SEPTIN4, XIAP

These steps make up the pathway: SMAC, XIAP-regulated apoptotic response
Reactome R-HSA-111469

Parent pathway: Apoptotic factor-mediated response
Child pathways:
- SMAC (DIABLO) binds to IAPs (followed by: SMAC(DIABLO)-mediated dissociation of IAP:caspase complexes)
- SMAC(DIABLO)-mediated dissociation of IAP:caspase complexes

Once released from the mitochondria, SMAC binds to IAP family proteins displacing them from Caspase:IAP complexes liberating the active caspases.
PMID: 12042762, 15077149